Diagram depicting the possible activation of TM detoxification of xenobiotics
ABCB1 transporter and Toll-like receptor 4 in trabecular meshwork cells. Algis Grybauskas, et al. Mol Vis. 2015;21:201-212. PMC4357026, Figure 8

Diagram depicting the possible activation of TM detoxification of xenobiotics. The schematic illustrates the multiple receptors involved in the uptake and removal of potentially toxic substances in aqueous. First, two separate signaling pathways activate TLR4. The classic CD14-MD2-TLR4 complex is activated by the agonists lipopolysaccharide (LPS) and β-amyloid. The alternate complex of CD44-MD2-TLR4 is modulated by low-molecular-weight hyaluronic acid (LMW-HA). ABCB1 is a first-line defense and is rapidly upregulated by extracellular, e.g., β-amyloid or dephosphorylated lipopolysaccharide (LPS-p), and intracellular stress arms []. Xenobiotics enter through several different organic anion transporter proteins including OATP, OAT, and OCT []. The xenobiotic is then shuttled to the endoplasmic reticulum where cytochrome P450 3A5 or other cytochrome P450 enzymes process the xenobiotic. The second step of the detoxification pathway is ABCB1 efflux on the inactivated xenobiotic. Prolonged or overwhelming stressors, e.g., lactate accumulation, aging, or cytokine stimulation, may overwhelm the ABCB1 defense mechanism leading to faulted removal of xenobiotic, activation of NF-κB [], and cell death. Modulators of ABCB1 are digoxin, verapamil, and the TLR4 antagonist, naloxone, which inhibits both signaling pathways.

Text mining of the figure suggests these Homo sapiens genes: ABCB1, CD14, TLR4
